Relations of Homo sapiens 4-hydroxyphenylacetate in Recon X, through Pathway Commons
These relations were computed from reaction records, so a cited paper may support only one of the underlying steps.

4-hydroxyphenylacetate is produced from (4-hydroxyphenyl)acetaldehyde [PMID 3753983].
4-hydroxyphenylacetate is used to produce (4-hydroxyphenyl)acetaldehyde [PMID 3753983].
4-hydroxyphenylacetate reacts with nitrite [PMID 9586954].